Candidate Homo sapiens genes, from OCR of the figure and alias matching: SPACA9, SPG21, RELA, SYT1, GORASP1, WNK1, CHUK, IKBKB, IKBKG, IKBKE, TBK1, TSLP

Caption: Summary diagram of kushenol F signaling pathway of this study.
Paper: Anti-Itching and Anti-Inflammatory Effects of Kushenol F via the Inhibition of TSLP Production. Seongyea Jo, et al. Pharmaceuticals (Basel). 2022 Nov;15(11):1347. PMC9694767, F7
Pathway figure: Anti-Itching and Anti-Inflammatory Effects of Kushenol F via the Inhibition of TSLP Production
